Reaction: diphosphate [side 1] + AMP [side 2] + L-Cysteinyl-tRNA(Cys) [side 1] = a tRNACys [side 1] + ATP [side 1] + L-cysteine [side 1]
Not balanced or not checked. Transport between compartments.
Compounds:
- diphosphate (MNXM11; chebi:33019), HO7P2, charge -3, SMILES [H]OP(=O)([O-])OP(=O)([O-])[O-]
- AMP (MNXM728294; chebi:456215), C10H12N5O7P, charge -2, SMILES NC1=NC=NC2=C1N=CN2[C@@H]1O[C@H](COP(=O)([O-])[O-])[C@@H](O)[C@H]1O
- L-Cysteinyl-tRNA(Cys) (MNXM729660; seedM:cpd12255)
- a tRNACys (MNXM162355; metacycM:CYS-tRNAs), C28H34N11O21P3*, charge -3, SMILES [*]OP(=O)([O-])OC[C@H]1O[C@@H](N2C=CC(N)=NC2=O)[C@H](O)[C@@H]1OP(=O)([O-])OC[C@H]1O[C@@H](N2C=CC(N)=NC2=O)[C@H](O)[C@@H]1OP(=O)([O-])OC[C@H]1O[C@@H](N2C=NC3=C(N)N=CN=C32)[C@H](O)[C@@H]1O
- ATP (MNXM3; chebi:30616), C10H12N5O13P3, charge -4, SMILES NC1=NC=NC2=C1N=CN2[C@@H]1O[C@H](COP(=O)([O-])OP(=O)([O-])OP(=O)([O-])[O-])[C@@H](O)[C@H]1O
- L-cysteine (MNXM738068; chebi:35235), C3H7NO2S, charge 0, SMILES [NH3+][C@@H](CS)C(=O)[O-]

The same reaction in each source database:
- ModelSEED: ATP [inside] + L-Cysteine [inside] + tRNA(Cys) [inside] = PPi [inside] + AMP [outside] + H+ [outside] + L-Cysteinyl-tRNA(Cys) [inside]

Names: Putative cysteine synthase; YGR012W_1

Source identifiers: ModelSEED rxn13181
MetaNetX MNXR137408
